4,8-sphingadienine (cpd25264) in ModelSEED biochemistry

formula C18H36NO2, charge 1, mass 297.0; SMILES CCCCCCCCC/C=C/CC/C=C/[C@@H](O)[C@@H]([NH3+])CO; InChIKey RTQVJTLVVBJRJG-SEXYCKHXSA-O

Synonyms: (2S,3R,4E,8E)-1,3-dihydroxyoctadeca-4,8-dien-2-aminium; (4E,8E)-sphinga-4,8-dienine; (4E,8E,d18:2)sphingosine(1+); sphinga-(4E,8E)-dienine; sphinga-4,8-diene(1+); sphinga-4,8-dienine; sphingadiene(1+)

MetaCyc CPD-8427; ChEBI 72758

Consumed in:
- Palmitoyl-CoA + 4,8-sphingadienine <=> CoA + H+ + N-hexadecanoylsphinga-(4E,8E)-dienine (rxn55907)
- Lignoceroyl-CoA + 4,8-sphingadienine <=> CoA + H+ + N-tetracosanoylsphinga-(4E,8E)-dienine (rxn55911)
- ACYL-COA + 4,8-sphingadienine <=> CoA + H+ + Sphinga-4E-8E-dienine-Ceramides (rxn57245)